Complex: KCNK10 homodimer
Species: Homo sapiens
Database: CORUM
Description: TREK-2 (KCNK10/K2P10), a two-pore domain potassium (K2P) channel, is gated by multiple stimuli such as stretch, fatty acids, and pH and by several drugs.
Synonyms: TREK2 homodimer
Functions: voltage-gated potassium channel activity; outward rectifier potassium channel activity; potassium ion transmembrane transport
Drugs: TREK2 is activated by the volatile general anesthetics chloroform, halothane, and isoflurane and by the neuroprotective agent riluzole (PMID: 10880510).
Purification: x-ray crystallography
Reference: PMID 25766236

Subunits (1):
- KCNK10 (potassium two pore domain channel subfamily K member 10): Potassium channel subfamily K member 10
